Reaction: reduced [NADPH--hemoprotein reductase] (MNXM1090405) + O2 (MNXM735438) + indole-3-carbonyl nitrile (MNXM746686) = oxidized [NADPH--hemoprotein reductase] (MNXM1090406) + 4-hydroxy-indole-3-carbonyl nitrile (MNXM746685) + H2O (WATER)
Not balanced or not checked.
Compounds:
- reduced [NADPH--hemoprotein reductase] (MNXM1090405; rheaG:11964)
- O2 (MNXM735438; chebi:15379), O2, charge 0, SMILES O=O
- indole-3-carbonyl nitrile (MNXM746686; chebi:142139), C10H6N2O, charge 0, SMILES N#CC(=O)C1=CNC2=CC=CC=C21
- oxidized [NADPH--hemoprotein reductase] (MNXM1090406; rheaG:11965)
- 4-hydroxy-indole-3-carbonyl nitrile (MNXM746685; chebi:142138), C10H6N2O2, charge 0, SMILES N#CC(=O)C1=CNC2=CC=CC(O)=C21
- H2O (WATER; mnx:WATER), H2O, charge 0, SMILES [H]O[H]

The same reaction in each source database:
- Rhea: indole-3-carbonyl nitrile + reduced [NADPH--hemoprotein reductase] + O2 = 4-hydroxy-indole-3-carbonyl nitrile + oxidized [NADPH--hemoprotein reductase] + H2O + H(+)

Names: indole-3-carbonyl nitrile 4-hydroxylase
EC numbers: 1.14.14.165 (indole-3-carbonyl nitrile 4-hydroxylase)
Source identifiers: Rhea 57864
MetaNetX MNXR170997
